Dipyridamole
Cricetinae, Comparative Toxicogenomics Database, MeSH D004176

Dipyridamole results in increased expression of mRNA:
- DDIT3 (PMID 12730611)
